Category: Fibroblast Growth Factor 2 (FGF2)
Organism: Homo sapiens
Source: TCDB, family

Members (3):
- FGF14, FGF2, FGF23